# HSPH1
Type: protein
Organism: Homo sapiens
Identifier: Q92598
Protein name: Heat shock protein 105 kDa

Curated causal relations that act on it:
- CSNK2A1 (Casein kinase II subunit alpha) down-regulates the activity of HSPH1 by phosphorylation at Ser509 (PTEENEMsSEADMEC).
  Evidence (PMID 12558502; in vitro): Protein kinase CK2 phosphorylates Hsp105 alpha at Ser509 and modulates its function.   the phosphorylation of Hsp105 alpha at Ser(509) abolished the inhibitory activity of Hsp105 alpha in vitro.
- CSNK2A2 (Casein kinase II subunit alpha') down-regulates the activity of HSPH1 by phosphorylation at Ser509 (PTEENEMsSEADMEC).
  Evidence (PMID 12558502; in vitro): Protein kinase CK2 phosphorylates Hsp105 alpha at Ser509 and modulates its function.   the phosphorylation of Hsp105 alpha at Ser(509) abolished the inhibitory activity of Hsp105 alpha in vitro.